# References for The Cholesterol Uptake Protein (ChUP) or Double Stranded RNA Uptake Family (TC 1.A.79)

Aizawa, S., V.R. Contu, Y. Fujiwara, K. Hase, H. Kikuchi, C. Kabuta, K. Wada, and T. Kabuta. (2016). Lysosomal membrane protein SIDT2 mediates the direct uptake of DNA by lysosomes. Autophagy 0. [Epub: Ahead of Print]
Aizawa, S., Y. Fujiwara, V.R. Contu, K. Hase, M. Takahashi, H. Kikuchi, C. Kabuta, K. Wada, and T. Kabuta. (2016). Lysosomal putative RNA transporter SIDT2 mediates direct uptake of RNA by lysosomes. Autophagy 12: 565-578.
Cappelle, K., C.F. de Oliveira, B. Van Eynde, O. Christiaens, and G. Smagghe. (2016). The involvement of clathrin-mediated endocytosis and two Sid-1-like transmembrane proteins in double-stranded RNA uptake in the Colorado potato beetle midgut. Insect Mol Biol. [Epub: Ahead of Print]
Chen, Q., F. Zhang, L. Dong, H. Wu, J. Xu, H. Li, J. Wang, Z. Zhou, C. Liu, Y. Wang, Y. Liu, L. Lu, C. Wang, M. Liu, X. Chen, C. Wang, C. Zhang, D. Li, K. Zen, F. Wang, Q. Zhang, and C.Y. Zhang. (2021). SIDT1-dependent absorption in the stomach mediates host uptake of dietary and orally administered microRNAs. Cell Res 31: 247-258.
Contu, V.R., K. Hase, H. Kozuka-Hata, M. Oyama, Y. Fujiwara, C. Kabuta, M. Takahashi, F. Hakuno, S.I. Takahashi, K. Wada, and T. Kabuta. (2017). Lysosomal targeting of SIDT2 via multiple YXXΦ motifs is required for SIDT2 function in the process of RNautophagy. J Cell Sci. [Epub: Ahead of Print]
Dickson, E.J., J.B. Jensen, O. Vivas, M. Kruse, A.E. Traynor-Kaplan, and B. Hille. (2016). Dynamic formation of ER-PM junctions presents a lipid phosphatase to regulate phosphoinositides. J. Cell Biol. [Epub: Ahead of Print]
Duxbury, M.S., S.W. Ashley, and E.E. Whang. (2005). RNA interference: a mammalian SID-1 homologue enhances siRNA uptake and gene silencing efficacy in human cells. Biochem. Biophys. Res. Commun. 331: 459-463.
Feinberg, E.H. and C.P. Hunter. (2003). Transport of dsRNA into cells by the transmembrane protein SID-1. Science 301: 1545-1547.
Giladi, M., L. Fojtík, T. Strauss, B. Da''adoosh, R. Hiller, P. Man, and D. Khananshvili. (2024). Structural dynamics of Na and Ca interactions with full-size mammalian NCX. Commun Biol 7: 463.
Haft, D.H. (2024). discovery of the myxosortases that process MYXO-CTERM and three novel prokaryotic C-terminal protein-sorting signals that share invariant Cys residues. J. Bacteriol. 206: e0017323.
Hase, K., V.R. Contu, C. Kabuta, R. Sakai, M. Takahashi, N. Kataoka, F. Hakuno, S.I. Takahashi, Y. Fujiwara, K. Wada, and T. Kabuta. (2020). Cytosolic domain of SIDT2 carries an arginine-rich motif that binds to RNA/DNA and is important for the direct transport of nucleic acids into lysosomes. Autophagy 1-15. [Epub: Ahead of Print]
Herdman, C. and T. Moss. (2016). Extended-Synaptotagmins (E-Syts); the extended story. Pharmacol Res 107: 48-56. [Epub: Ahead of Print]
Hirano, Y., U. Ohto, I. Ichi, R. Sato, K. Miyake, and T. Shimizu. (2024). Cryo-EM analysis reveals human SID-1 transmembrane family member 1 dynamics underlying lipid hydrolytic activity. Commun Biol 7: 664.
Jose, A.M., J.J. Smith, and C.P. Hunter. (2009). Export of RNA silencing from C. elegans tissues does not require the RNA channel SID-1. Proc. Natl. Acad. Sci. USA 106: 2283-2288.
Jose, A.M., Y.A. Kim, S. Leal-Ekman, and C.P. Hunter. (2012). Conserved tyrosine kinase promotes the import of silencing RNA into Caenorhabditis elegans cells. Proc. Natl. Acad. Sci. USA 109: 14520-14525.
Kusumoto, K., K. Sasaki, Y. Uchida, A. Utsumi, T. Yoshida, S. Obika, T. Inoue, and K. Okuhira. (2025). Multispanning membrane protein SIDT2 increases knockdown activity of gapmer antisense oligonucleotides. Sci Rep 15: 586.
León-Mimila, P., H. Villamil-Ramírez, L.R. Macías-Kauffer, L. Jacobo-Albavera, B.E. López-Contreras, R. Posadas-Sánchez, C. Posadas-Romero, S. Romero-Hidalgo, S. Morán-Ramos, M. Domínguez-Pérez, M. Olivares-Arevalo, P. López-Montoya, R. Nieto-Guerra, V. Acuña-Alonzo, G. Macín-Pérez, R. Barquera-Lozano, B.E. Del-Río-Navarro, I. González-González, F. Campos-Pérez, F. Gómez-Pérez, V.J. Valdés, A. Sampieri, J.G. Reyes-García, M.D.C. Carrasco-Portugal, F.J. Flores-Murrieta, C.A. Aguilar-Salinas, G. Vargas-Alarcón, D. Shih, P.J. Meikle, A.C. Calkin, B.G. Drew, L. Vaca, A.J. Lusis, A. Huertas-Vazquez, T. Villarreal-Molina, and S. Canizales-Quinteros. (2021). Genome-Wide Association Study Identifies a Functional Variant Associated With HDL-C (High-Density Lipoprotein Cholesterol) Levels and Premature Coronary Artery Disease. Arterioscler Thromb. Vasc. Biol. 41: 2494-2508.
León-Reyes, G., B. Rivera-Paredez, J.C.F. López, E.G. Ramírez-Salazar, A. Aquino-Gálvez, K. Gallegos-Carrillo, E. Denova-Gutiérrez, J. Salmerón, and R. Velázquez-Cruz. (2020). The Variant rs1784042 of the Gene is Associated with Metabolic Syndrome through Low HDL-c Levels in a Mexican Population. Genes (Basel) 11:.
McEwan, D.L., A.S. Weisman, and C.P. Hunter. (2012). Uptake of extracellular double-stranded RNA by SID-2. Mol. Cell 47: 746-754.
Méndez-Acevedo, K.M., V.J. Valdes, A. Asanov, and L. Vaca. (2017). A novel family of mammalian transmembrane proteins involved in cholesterol transport. Sci Rep 7: 7450.
Morell, M., N. Varela, C. Castillejo-López, C. Coppard, M.J. Luque, Y.Y. Wu, N. Martín-Morales, F. Pérez-Cózar, G. Gómez-Hernández, R. Kumar, F. O''Valle, M.E. Alarcón-Riquelme, and C. Marañón. (2022). SIDT1 plays a key role in type I IFN responses to nucleic acids in plasmacytoid dendritic cells and mediates the pathogenesis of an imiquimod-induced psoriasis model. EBioMedicine 76: 103808.
Navratna, V., A. Kumar, J.K. Rana, and S. Mosalaganti. (2023). Structure of the human systemic RNAi defective transmembrane protein 1 (hSIDT1) reveals the conformational flexibility of its lipid binding domain. bioRxiv.
Navratna, V., A. Kumar, J.K. Rana, and S. Mosalaganti. (2024). Structure of the human systemic RNAi defective transmembrane protein 1 (hSIDT1) reveals the conformational flexibility of its lipid binding domain. Life Sci Alliance 7:.
Nguyen, T.A., B.R.C. Smith, K.D. Elgass, S.J. Creed, S. Cheung, M.D. Tate, G.T. Belz, I.P. Wicks, S.L. Masters, and K.C. Pang. (2019). SIDT1 Localizes to Endolysosomes and Mediates Double-Stranded RNA Transport into the Cytoplasm. J Immunol. [Epub: Ahead of Print]
Nguyen, T.A., K.T. Bieging-Rolett, T.L. Putoczki, I.P. Wicks, L.D. Attardi, and K.C. Pang. (2019). SIDT2 RNA Transporter Promotes Lung and Gastrointestinal Tumor Development. iScience 20: 14-24. [Epub: Ahead of Print]
Pratt, A.J., R.P. Rambo, P.W. Lau, and I.J. MacRae. (2012). Preparation and characterization of the extracellular domain of human Sid-1. PLoS One 7: e33607.
Qian, D., Y. Cong, R. Wang, Q. Chen, C. Yan, and D. Gong. (2023). Structural insight into the human SID1 transmembrane family member 2 reveals its lipid hydrolytic activity. Nat Commun 14: 3568.
Shih, J.D. and C.P. Hunter. (2011). SID-1 is a dsRNA-selective dsRNA-gated channel. RNA 17: 1057-1065.
Song, Y., J. Gu, J. You, Y. Tao, Y. Zhang, L. Wang, and J. Gao. (2022). The functions of SID1 transmembrane family, member 2 (Sidt2). FEBS J. [Epub: Ahead of Print]
Sun, H., J.M. Ding, H.H. Zheng, K.J. Lv, Y.F. Hu, Y.H. Luo, X. Wu, W.J. Pei, L.Z. Wang, M.C. Wu, Y. Zhang, and J.L. Gao. (2020). The Effects of Sidt2 on the Inflammatory Pathway in Mouse Mesangial Cells. Mediators Inflamm 2020: 3560793.
Takahashi, M., V.R. Contu, C. Kabuta, K. Hase, Y. Fujiwara, K. Wada, and T. Kabuta. (2017). SIDT2 mediates gymnosis, the uptake of naked single-stranded oligonucleotides into living cells. RNA Biol 0. [Epub: Ahead of Print]
Valdes, V.J., A. Athie, L.S. Salinas, R.E. Navarro, and L. Vaca. (2012). CUP-1 Is a Novel Protein Involved in Dietary Cholesterol Uptake in Caenorhabditis elegans. PLoS One 7: e33962.
Xiong, Q.Y., C.Q. Xiong, L.Z. Wang, and J.L. Gao. (2020). Effect of sidt2 Gene on Cell Insulin Resistance and Its Molecular Mechanism. J Diabetes Res 2020: 4217607.
Xu J., Yoshimura K., Mon H., Li Z., Zhu L., Iiyama K., Kusakabe T. and Lee JM. (2014). Establishment of Caenorhabditis elegans SID-1-dependent DNA delivery system in cultured silkworm cells. Mol Biotechnol. 56(3):193-8.
Xu, W. and Z. Han. (2008). Cloning and phylogenetic analysis of sid-1-like genes from aphids. J Insect Sci 8: 1-6.
Yang, T., H. Xiao, X. Chen, L. Zheng, H. Guo, J. Wang, X. Jiang, C.Y. Zhang, F. Yang, and X. Ji. (2024). Characterization of N-glycosylation and its functional role in SIDT1-Mediated RNA uptake. J. Biol. Chem. 300: 105654.
Yi, D., D. Zhang, and J. He. (2021). Long non-coding RNA LIFR-AS1 suppressed the proliferation, angiogenesis, migration and invasion of papillary thyroid cancer cells via the miR-31-5p/SIDT2 axis. Cell Cycle 20: 2619-2637.
Yu, H., Y. Liu, D.R. Gulbranson, A. Paine, S.S. Rathore, and J. Shen. (2016). Extended synaptotagmins are Ca2+-dependent lipid transfer proteins at membrane contact sites. Proc. Natl. Acad. Sci. USA. [Epub: Ahead of Print]
Zhao, J.C., A. Saleh, and S.T. Crooke. (2023). SIDT2 Inhibits Phosphorothioate Antisense Oligonucleotide Activity by Regulating Cellular Localization of Lysosomes. Nucleic Acid Ther 33: 108-116.
Zheng, L., T. Yang, H. Guo, C. Qi, Y. Lu, H. Xiao, Y. Gao, Y. Liu, Y. Yang, M. Zhou, H.C. Nguyen, Y. Zhu, F. Sun, C.Y. Zhang, and X. Ji. (2024). Cryo-EM structures of human SID-1 transmembrane family proteins and implications for their low-pH-dependent RNA transport activity. Cell Res 34: 80-83.